# compound 7k [PMID: 23521020]
Type: synthetic organic

Targets:
1. discoidin domain receptor tyrosine kinase 1 [DDR1] (inhibitor, inhibition; pIC50 8.6; human; PMID 23521020)
2. KIT proto-oncogene, receptor tyrosine kinase [KIT] (inhibitor, inhibition; pIC50 8.3; human; PMID 23521020)